MNXR159064: Acetyl CoA C acyltransferase cis hexadec 7 enoyl CoA

Reaction: 3 oxo 9Z octadecenyl CoA (MNXM1091902) + CoA (MNXM727276) = Cis hexadec 7 enoyl CoA (MNXM1093138) + acetyl-CoA (MNXM1104266)
Not balanced or not checked.
Compounds:
- 3 oxo 9Z octadecenyl CoA (MNXM1091902; biggM:3oodecoa)
- CoA (MNXM727276; chebi:57287), C21H32N7O16P3S, charge -4, SMILES CC(C)(COP(=O)([O-])OP(=O)([O-])OC[C@H]1O[C@@H](N2C=NC3=C2N=CN=C3N)[C@H](O)[C@@H]1OP(=O)([O-])[O-])[C@@H](O)C(=O)NCCC(=O)NCCS
- Cis hexadec 7 enoyl CoA (MNXM1093138; biggM:hdd7coa)
- acetyl-CoA (MNXM1104266; chebi:57288), C23H34N7O17P3S, charge -4, SMILES CC(=O)SCCNC(=O)CCNC(=O)[C@H](O)C(C)(C)COP(=O)([O-])OP(=O)([O-])OC[C@H]1O[C@@H](N2C=NC3=C2N=CN=C3N)[C@H](O)[C@@H]1OP(=O)([O-])[O-]

The same reaction in each source database:
- BiGG KAT24 (Acetyl CoA C acyltransferase cis hexadec 7 enoyl CoA): Acetyl-CoA + Cis hexadec 7 enoyl CoA = Coenzyme A + 3 oxo  9Z  octadecenyl CoA
